Reaction: beta-D-GlcNAc-(1->4)-Mur2Ac(oyl-L-Ala-gamma-D-Glu-L-Lys-D-Ala-D-Ala)-di-trans,octa-cis-undecaprenyl diphosphate (MNXM1368194) + NH4(+) (MNXM729302) = beta-D-GlcNAc-(1->4)-Mur2Ac(oyl-L-Ala-D-isoglutaminyl-L-Lys-D-Ala-D-Ala)-di-trans,octa-cis-undecaprenyl diphosphate (MNXM1371526) + H2O (WATER)
Mass and charge balanced.
Compounds:
- beta-D-GlcNAc-(1->4)-Mur2Ac(oyl-L-Ala-gamma-D-Glu-L-Lys-D-Ala-D-Ala)-di-trans,octa-cis-undecaprenyl diphosphate (MNXM1368194; chebi:60033), C94H153N8O26P2, charge -3, SMILES CC(=O)N[C@H]1[C@H](O[C@H]2[C@H](O[C@H](C)C(=O)N[C@@H](C)C(=O)N[C@H](CCC(=O)N[C@@H](CCCC[NH3+])C(=O)N[C@H](C)C(=O)N[C@H](C)C(=O)[O-])C(=O)[O-])[C@@H](NC(C)=O)[C@@H](OP(=O)([O-])OP(=O)([O-])OC/C=C(/C)CC/C=C(/C)CC/C=C(/C)CC/C=C(/C)CC/C=C(/C)CC/C=C(/C)CC/C=C(/C)CC/C=C(/C)CC/C=C(\C)CC/C=C(\C)CCC=C(C)C)O[C@@H]2CO)O[C@H](CO)[C@@H](O)[C@@H]1O
- NH4(+) (MNXM729302; chebi:28938), H4N, charge 1, SMILES [H][N+]([H])([H])[H]
- beta-D-GlcNAc-(1->4)-Mur2Ac(oyl-L-Ala-D-isoglutaminyl-L-Lys-D-Ala-D-Ala)-di-trans,octa-cis-undecaprenyl diphosphate (MNXM1371526; chebi:62233), C94H155N9O25P2, charge -2, SMILES CC(=O)N[C@H]1[C@H](O[C@H]2[C@H](O[C@H](C)C(=O)N[C@@H](C)C(=O)N[C@H](CCC(=O)N[C@@H](CCCC[NH3+])C(=O)N[C@H](C)C(=O)N[C@H](C)C(=O)[O-])C(N)=O)[C@@H](NC(C)=O)[C@@H](OP(=O)([O-])OP(=O)([O-])OC/C=C(/C)CC/C=C(/C)CC/C=C(/C)CC/C=C(/C)CC/C=C(/C)CC/C=C(/C)CC/C=C(/C)CC/C=C(/C)CC/C=C(\C)CC/C=C(\C)CCC=C(C)C)O[C@@H]2CO)O[C@H](CO)[C@@H](O)[C@@H]1O
- H2O (WATER; mnx:WATER), H2O, charge 0, SMILES [H]O[H]

The same reaction in each source database:
- ModelSEED: NH3 + GlcNAc-(1->4)-MurNAc(oyl-L-Ala-gamma-D-Glu-L-Lys-D-Ala-D-Ala)-diphosphoundecaprenol = H2O + GlcNAc-(1->4)-MurNAc(oyl-L-Ala-gamma-D-iGln-L-Lys-D-Ala-D-Ala)-diphosphoundecaprenol
- ModelSEED: NH4+ + GlcNAc-(1->4)-MurNAc(oyl-L-Ala-gamma-D-Glu-L-Lys-D-Ala-D-Ala)-diphosphoundecaprenol = H2O + GlcNAc-(1->4)-MurNAc(oyl-L-Ala-gamma-D-iGln-L-Lys-D-Ala-D-Ala)-diphosphoundecaprenol

Names: RXN-11339.c

Source identifiers: ModelSEED rxn21650, ModelSEED rxn45354
MetaNetX MNXR175993
